Candidate Homo sapiens genes, from OCR of the figure and alias matching: KHDRBS1, HMGCS1, PTPN11, TERC, PRKCI, PPP2R5E, KLF10, ODC1, CAMK2D, STRN3, CASC3, NR5A2, NDUFA3, FOXN3, IQGAP1, RPL7A, ITIH4, RPL31, E2F4, HNF4A, SMAD4, STAMBP, KLHL20, SLC25A1, KIF23, PLA2G4A, RBM39, SNRK, U2AF2

Caption: Ingenuity Pathway Analysis (IPA) of genes differentially expressed in LRECe vs. ECe. Genes that were differentially expressed in LRECe vs. ECe were imported into IPA software, which revealed the involvement of several networks pertinent to LRECb. Network (A) relates to cancer. Network (B) pertains to DNA replication, recombination and repair and contains a HNF4A module. Red color denotes up-regulation in LRECe and green color denotes down-regulation in LRECe relative to control cells. The IPA legend is shown in Figure in Appendix.
Paper: Comparison of the Transcriptomes of Long-Term Label Retaining-Cells and Control Cells Microdissected from Mammary Epithelium: An Initial Study to Characterize Potential Stem/Progenitor Cells. Ratan K. Choudhary, et al. Front Oncol. 2013;3:21. PMC3573348, Figure 3
Pathway figure: Ingenuity Pathway Analysis (IPA) of genes differentially expressed in LRECe vs
